FLRT1
Organism: Homo sapiens
Protein name: Leucine-rich repeat transmembrane protein FLRT1

Ligands in cell-cell communication lists:
- UNC5C (Netrin receptor UNC5C): listed by Cellinker (via LIANA), ConnectomeDB2025; inferred from the human pair; PMID 26633812
- FLRT1 (Leucine-rich repeat transmembrane protein FLRT1): listed by CellChatDB v2; FLRT signalling; cell-cell contact; PMID 27091502
- UNC5A (Netrin receptor UNC5A): listed by ConnectomeDB2025; inferred from the human pair; PMID 26633812
- UNC5B (Netrin receptor UNC5B): listed by ConnectomeDB2025; most lists have ligand and receptor the other way round; inferred from the human pair; PMID 26633812
- UNC5D (Netrin receptor UNC5D): listed by ConnectomeDB2025; most lists have ligand and receptor the other way round; inferred from the human pair; PMID 26633812